Paxillin (PXN, UniProt P49023)

Organism: Homo sapiens

Function:
Cytoskeletal protein involved in actin-membrane attachment at sites of cell adhesion to the extracellular matrix (focal adhesion).

Regulation:
Focal adhesion kinase 1 activates (+) Paxillin
Paxillin activates (+) ARF GTPase-activating protein GIT2